iECSP_1301: Aromatic Acid Breakdown
Organism: Escherichia coli O157:H7 str. TW14359
1 reaction and 4 genes.

- Phenylacetic acid [extracellular space] <-> Phenylacetic acid [periplasm]. Phenylacetic acid transport via outer membrane porin, encoded by phoE [ECSP_0275] or ompF [ECSP_1034] or ompN or ompC [ECSP_3094].